EMT inducers from the chronic tumor microenvironment and EMT repressors from natural anti-inflammatory compounds and pro-resolving lipids
Reversal of Epithelial–Mesenchymal Transition by Natural Anti-Inflammatory and Pro-Resolving Lipids. Chang Hoon Lee. Cancers (Basel). 2019 Dec;11(12):1841. PMC6966475, Figure 3

EMT inducers from the chronic tumor microenvironment and EMT repressors from natural anti-inflammatory compounds and pro-resolving lipids. EMT signaling process is simplified due to space limitation. Dot line (--) means indirect effects. Arrow (→) means promotion or induction. Bar line (--I) indicates suppression. Inbox demonstrates the Lats2-mediated snail1 degradation. Receptors here have several subtypes coupled to different signaling pathway. For instance, EP4 use the PI3K/AKT pathway. This figure only covers limited parts of EMT receptor signaling. Modified from Lee’s report []. 4EBP1: Eukaryotic Translation Initiation Factor 4E Binding Protein 1; Act1: NF-κB activator 1; Akt: AKR mouse thymoma; ERK: Extracellular Signal-Regulated Kinase; FPRL1: Formyl Peptide Receptor-Like 1; GSK3: Glycogen Synthase Kinase 3 Beta; GRB2: Growth Factor Receptor Bound Protein 2; hnRNPE2: Heterogeneous Nuclear Ribonucleoprotein E2; IKK: Inhibitor Of Nuclear Factor Kappa B Kinase; JNK: JUN N-Terminal Kinase; LATS2: Large Tumor Suppressor Kinase; LEF: Lymphoid Enhancer Binding Factor; MEK: MAPK/ERK Kinase; MKK: Mitogen-Activated Protein Kinase Kinase; mTORC: mammalian Target of Rapamycin Complex; NF-κB: Nuclear Factor Kappa B; PI3K: Phosphatidylinositol-4,5-Bisphosphate 3-Kinase; PP2A: Protein Phosphatase 2A; RAF: Rapidly Accelerated Fibrosarcoma; RAS: Rat Sarcoma Viral Oncogene homolog; Runx2: RUNX Family Transcription Factor 2; S6K1: Ribosomal protein S6 kinase beta-1; SHCA: Src Homology 2 Domain Containing Adaptor protein; SIRT: Sirtuin; SMAD: Sma- and Mad-Related Protein; SOS: Son of Sevenless; STAT3: Signal Transducer And Activator of Transcription 3; TAK1: TGF- Activated Kinase 1; TCF: Transcription Factor; TRAF6: TNF Receptor Associated Factor 6; TWIST: Twist Family BHLH Transcription Factor; ZEB1: Zinc Finger E-Box Binding Homeobox 1.

Possible Homo sapiens genes, matched automatically to the figure's text: LTB, EGF, HMGB1, TRAF6, STAT3, GRB2, GSK3B, ZEB1, MIR205, CDH1, SIRT1, CDH2, GPR32
